Kinetic measurements of one enzymatic reaction
Bacillus licheniformis: licheninase (EC 3.2.1.73), bg1 (P27051). Source: Pre-steady-state kinetics of Bacillus licheniformis 1,3-1,4-beta-glucanase: evidence for a regulatory binding site (PMID 12568655).
  - forward direction; rate law Substrate inhibition; recombinant; pH 7.2, 30 °C; Km(4-Methylumbelliferyl-3-O-beta-cellotetrasyl-beta-D-glucoside) 0.0006 ± 0.0002 M, kcat/Km(4-Methylumbelliferyl-3-O-beta-cellotetrasyl-beta-D-glucoside) 800 ± 70 M^-1 s^-1, Ki(4-Methylumbelliferyl-3-O-beta-cellotetrasyl-beta-D-glucoside) 0.0014 ± 0.0005 M, concentration(4-Methylumbelliferyl-3-O-beta-cellotetrasyl-beta-D-glucoside) 0 to 0.0008 M, kcat 0.6 ± 0.1 s^-1
  - forward direction; rate law Michaelis-Menten; recombinant; pH 7.2, 30 °C; kcat 3.3 ± 0.15 s^-1, kcat/Km(4-Methylumbelliferyl-3-O-beta-cellotetrasyl-beta-D-glucoside) 6100 ± 300 M^-1 s^-1, Km(4-Methylumbelliferyl-3-O-beta-cellotetrasyl-beta-D-glucoside) 0.00054 ± 5e-05 M, concentration(4-Methylumbelliferyl-3-O-beta-cellotetrasyl-beta-D-glucoside) 0 to 0.0008 M

Reaction: H2O + 4-Methylumbelliferyl-3-O-beta-cellotetrasyl-beta-D-glucoside <-> 4-Methylumbelliferone + 3-O-beta-Cellotetrasyl-beta-D-glucoside (SABIO-RK)
MetaNetX Reaction: MNXR129795